Complex: PDE4A-PDE4D complex
Species: Homo sapiens
Database: CORUM
Description: Phosphodiesterases 4 (PDE4) act as proinflammatory enzymes via degradation of cAMP (PMID: 26806620).
Functions: 3',5'-cyclic-AMP phosphodiesterase activity; regulation of cAMP-mediated signaling
Disease: The overexpression of PDE4 isoforms in dermis and blood is involved in psoriasis (PMID: 31598889).
Drugs: By inhibiting PDE4, apremilast elevates intracellular cAMP levels and thus down-regulates the inflammatory response by modulating expression of a network of pro- and anti-inflammatory mediators implicated in psoriasis and psoriatic arthritis (PMID: 26806620). It normalizes gene expression of inflammatory mediators in human keratinocytes and reduces antigen-induced atopic dermatitis in mice (PMID: 31598889).
Cell line: HEK293 cells, HCT116 cells
Purification: far western blotting; mass spectrometry studies of complexes; flag tag
Reference: PMID 33961781

Subunits (2):
- PDE4D (phosphodiesterase 4D): 3',5'-cyclic-AMP phosphodiesterase 4D
- PDE4A (phosphodiesterase 4A): 3',5'-cyclic-AMP phosphodiesterase 4A
